EC 4.3.1, Ammonia-lyases (SABIO-RK enzyme)
Class: Lyases > Carbon-nitrogen lyases > Ammonia-lyases

Reactions measured:
- 3-Indoleacetaldoxime <-> H2O + 3-Indoleacetonitrile
- n-Butyraldoxime <-> H2O + n-Butyronitrile
- 2-Phenylpropionaldoxime <-> H2O + 2-Phenylpropiononitrile
- Mandelaldoxime <-> H2O + Mandelonitrile
- Propionaldoxime <-> H2O + Propiononitrile
- n-Valeraldoxime <-> H2O + n-Valeronitrile
- n-Capronaldoxime <-> H2O + n-Caprononitrile
- Z-Phenylacetaldoxime <-> H2O + Z-Phenylacetonitrile
- Z-3-Phenylpropionaldoxime <-> H2O + Z-3-Phenylpropiononitrile
- Isovaleraldoxime <-> H2O + Isovaleronitrile
- Cyclohexanecarboaldoxime <-> H2O + Cyclohexanecarbonitrile
- E-Pyridine-3-aldoxime <-> H2O + E-Pyridine-3-nitrile
- Isocapronaldoxime <-> H2O + Isocaprononitrile
- Isobutyraldoxime <-> H2O + Isobutyronitrile
- NH3 + N-(5'-Phospho-D-1'-ribulosylformimino)-5-amino-1-(5''-phospho-D-ribosyl)-4-imidazolecarboxamide <-> 1-(5'-Phosphoribosyl)-5-amino-4-imidazolecarboxamide + D-erythro-1-(Imidazol-4-yl)glycerol 3-phosphate